LTB: innate immunity interactions
Curated in InnateDB. Organism: Homo sapiens.

Complex of 3 interactors (physical association). coimmunoprecipitation, T cell, PMID 8171323